ccpA to motS operon
Bacillus subtilis 168, SubtiWiki

Genes in order:
1. ccpA (BSU_29740): transcriptional regulator (LacI family)
2. motP (BSU_29730): motility protein (flagellar motor rotation)
3. motS (BSU_29720): motility protein (flagellar motor rotation)

Sigma factor: sigA
